Reaction: Amiloride <-> Amiloride (SABIO-RK)

Homo sapiens: enzyme, SLC22A2 (O15244). Source: Characterization of regulatory mechanisms and states of human organic cation transporter 2 (PMID 16394027).
  - Amiloride => Amiloride
  - Amiloride => Amiloride; inhibited by Tetraethylammonium
  - Amiloride => Amiloride; inhibited by Cimetidine
  - Amiloride => Amiloride; inhibited by Tetrapentylammonium
  - Amiloride => Amiloride; inhibited by 4-[4-(Dimethylamino)styryl]-N-methylpyridinium